Succinyl-CoA ligase

Organism: Arabidopsis thaliana

Subunits:
Succinyl-CoA ligase [ADP-forming] subunit alpha-1, mitochondrial (At5g08300, UniProt P68209), EC 6.2.1.5
Succinyl-CoA ligase [ADP-forming] subunit alpha-2, mitochondrial (At5g23250, UniProt Q8LAD2), EC 6.2.1.5
Succinyl-CoA ligase [ADP-forming] subunit beta, mitochondrial (At2g20420, UniProt O82662), EC 6.2.1.5

Reactions catalysed:
Succinyl-CoA + Phosphate + Guanosine diphosphate <=> Succinic acid + Coenzyme A + Guanosine triphosphate